# steroid,NADPH-hemoprotein reductase:oxygen oxidoreductase (17alpha-hydroxylating)
KEGG reaction R02131

## Equation
Steroid + [Reduced NADPH---hemoprotein reductase] + Oxygen <=> 17alpha-Hydroxysteroid + [Oxidized NADPH---hemoprotein reductase] + H2O

## Compounds
H2O (C00001, H2O)
Oxygen (C00007, O2)
Steroid (C00377)
[Reduced NADPH---hemoprotein reductase] (C03024)
[Oxidized NADPH---hemoprotein reductase] (C03161)
17alpha-Hydroxysteroid (C03336)

## Enzymes
1.14.99.10 Transferred to (EC 1.14.14.19)

## Comment
general reaction (see R02211, R03783, R04852 and R04853)
P-450 reductase (ec 1.6.2.4) is the acceptor and re-reduced by NADPH (see R08551)

## Cross-references
RHEA: 65763
